Leishmaniasis
KEGG reference pathway map05140
Class: Human Diseases > Infectious disease: parasitic

Leishmania is an intracellular protozoan parasite of macrophages that causes visceral, mucosal, and cutaneous diseases. The parasite is transmitted to humans by sandflies, where they survive and proliferate intracellularly by deactivating the macrophage. Successful infection of Leishmania is achieved by alteration of signaling events in the host cell, leading to enhanced production of the autoinhibitory molecules like TGF-beta and decreased induction of cytokines such as IL12 for protective immunity. Nitric oxide production is also inhibited. In addition, defective expression of major histocompatibility complex (MHC) genes silences subsequent T cell activation mediated by macrophages, resulting in abnormal immune responses.

Interactions and regulation:
Key: -> activation, -| inhibition, => induced expression, =| repressed expression, --- binding, -+- dissociation, ..> indirect effect, -/- lost interaction, ... state change.
TLR4/TLR2 -> MYD88
TLR4/TLR2 -> NOS2 (indirect effect)
MYD88 -> IRAK1/IRAK4
IRAK1/IRAK4 -> TRAF6
TRAF6 -> the complex of MAP3K7IP1/MAP3K7IP2 + MAP3K7
the complex of MAP3K7IP1/MAP3K7IP2 + MAP3K7 -> NFKBIB/NFKBIA (phosphorylation, indirect effect)
NFKBIB/NFKBIA -+- NFKB1/RELA
NFKB1/RELA => IL1A; IL1B; IL12A/IL12B; TNF
NOS2 -> Nitric oxide
CPB -| NFKB1/RELA
IL4 -| NOS2 (indirect effect)
IL10 -| NOS2 (indirect effect)
C3 --- ITGAM/ITGB2
ITGAM/ITGB2 -> PTGS2 (indirect effect)
PTGS2 -> Prostaglandin E2
TGFB1/TGFB2/TGFB3 -| NOS2 (indirect effect)
GP63 -> C3
GP63 --- ITGA4/ITGB1 (indirect effect)
C3 --- CR1
CR1 -> PTGS2 (indirect effect)
IGH --- FCGR1A group (FCGR1A, FCGR2A, FCGR2C, FCGR3)
FCGR1A group -> P38; PTGS2 (indirect effect)
P38 => NOS2; IL12A/IL12B
EEF1A -> PTPN6
PTPN6 -| ERK; JAK1/JAK2 (dephosphorylation)
ERK -> ELK1; JUN (phosphorylation)
ELK1 => FOS
JAK1/JAK2 -> STAT1 (phosphorylation)
STAT1 => NOS2; IL12A/IL12B; MHC2
CPB -| ERK
N-Acylsphingosine -| PRKCB
N-Acylsphingosine -| ERK (indirect effect)
PRKCB -> the complex of NCF2 + NCF4 + NCF1
PRKCB -> ERK (phosphorylation)
the complex of NCF2 + NCF4 + NCF1 -+- the complex of CYBB + CYBA
IFNG --- the complex of IFNGR1 + IFNGR2
the complex of IFNGR1 + IFNGR2 --- JAK1/JAK2
the complex of IFNGR1 + IFNGR2 => MARCKSL1 (indirect effect)

Orthologs on the map:
leishmanolysin (GP63, K01404) [EC 3.4.24.36]
nuclear factor NF-kappa-B p105 subunit (NFKB1, K02580): human NFKB1
NF-kappa-B inhibitor beta (NFKBIB, K02581): human NFKBIB
tumor necrosis factor superfamily, member 2 (TNF, TNFA, K03156): human TNF
TNF receptor-associated factor 6 (TRAF6, K03175) [EC 2.3.2.27]: human TRAF6
elongation factor 1-alpha (EEF1A, K03231): human EEF1A1, EEF1A2; budding yeast TEF2, TEF1
complement component 3 (C3, K03990): human C3
complement component (3b/4b) receptor 1 (CR1, CD35, K04011): human CR1, CR1L
mitogen-activated protein kinase 1/3 (ERK, MAPK1_3, K04371) [EC 2.7.11.24]: human MAPK1, MAPK3; budding yeast FUS3, KSS1
ETS domain-containing protein Elk-1 (ELK1, K04375): human ELK1
proto-oncogene protein c-fos (FOS, K04379): human FOS
interleukin 1 alpha (IL1A, K04383): human IL1A
TAK1-binding protein 1 (MAP3K7IP1, TAB1, K04403): human TAB1
TAK1-binding protein 2 (MAP3K7IP2, TAB2, K04404): human TAB2
mitogen-activated protein kinase kinase kinase 7 (MAP3K7, TAK1, K04427) [EC 2.7.11.25]: human MAP3K7
p38 MAP kinase (P38, K04441) [EC 2.7.11.24]: human MAPK14, MAPK11, MAPK13, MAPK12; budding yeast HOG1
Janus kinase 2 (JAK2, K04447) [EC 2.7.10.2]: human JAK2
transcription factor AP-1 (JUN, K04448): human JUN
interleukin 1 beta (IL1B, K04519): human IL1B
interferon gamma (IFNG, K04687): human IFNG
myeloid differentiation primary response protein MyD88 (MYD88, K04729): human MYD88
interleukin-1 receptor-associated kinase 1 (IRAK1, K04730) [EC 2.7.11.1]: human IRAK1
interleukin-1 receptor-associated kinase 4 (IRAK4, K04733) [EC 2.7.11.1]: human IRAK4
NF-kappa-B inhibitor alpha (NFKBIA, K04734): human NFKBIA
transcription factor p65 (RELA, K04735): human RELA
interferon gamma receptor 1 (IFNGR1, CD119, K05132): human IFNGR1
interferon gamma receptor 2 (IFNGR2, K05133): human IFNGR2
interleukin 12A (IL12A, K05406): human IL12A
interleukin 12B (IL12B, K05425): human IL12B
interleukin 4 (IL4, K05430): human IL4
interleukin 10 (IL10, CSIF, K05443): human IL10
tyrosine-protein phosphatase non-receptor type 6 (PTPN6, SHP1, K05697) [EC 3.1.3.48]: human PTPN6
integrin beta 1 (ITGB1, CD29, K05719): human ITGB1
integrin alpha M (ITGAM, CD11b, K06461): human ITGAM
low affinity immunoglobulin gamma Fc receptor III (FCGR3, CD16, K06463): human FCGR3B, FCGR3A
integrin beta 2 (ITGB2, CD18, K06464): human ITGB2
low affinity immunoglobulin gamma Fc receptor II-a (FCGR2A, CD32, K06472): human FCGR2A
integrin alpha 4 (ITGA4, CD49d, K06483): human ITGA4
high affinity immunoglobulin gamma Fc receptor I (FCGR1A, CD64, K06498): human FCGR1A
MHC class II antigen (MHC2, K06752): human 100507709, 100507714, 100509457, 101060835, HLA-DMA, HLA-DMB, HLA-DOA, HLA-DOB, HLA-DPA1, HLA-DPB1, HLA-DQA1, HLA-DQA2, HLA-DQB1, HLA-DQB2, HLA-DRA, HLA-DRB1, HLA-DRB3, HLA-DRB4, HLA-DRB5
immunoglobulin heavy chain (IGH, K06856): human IGH
cytochrome b-245, alpha polypeptide (CYBA, P22PHOX, K08009): human CYBA
neutrophil cytosolic factor 2 (NCF2, P67PHOX, K08010): human NCF2
neutrophil cytosolic factor 1 (NCF1, P47PHOX, K08011): human NCF1
neutrophil cytosolic factor 4 (NCF4, P40PHOX, K08012): human NCF4
toll-like receptor 2 (TLR2, CD282, K10159): human TLR2
toll-like receptor 4 (TLR4, CD284, K10160): human TLR4
Janus kinase 1 (JAK1, K11217) [EC 2.7.10.2]: human JAK1
signal transducer and activator of transcription 1 (STAT1, K11220): human STAT1
prostaglandin-endoperoxide synthase 2 (PTGS2, COX2, K11987) [EC 1.14.99.1]: human PTGS2
nitric-oxide synthase, inducible (NOS2, K13241) [EC 1.14.13.39]: human NOS2
transforming growth factor beta-1 (TGFB1, K13375): human TGFB1
transforming growth factor beta-2 (TGFB2, K13376): human TGFB2
transforming growth factor beta-3 (TGFB3, K13377): human TGFB3
MARCKS-related protein (MARCKSL1, MRP, K13536): human MARCKSL1
cysteine peptidase B (CPB, K13537) [EC 3.4.22.-]
low affinity immunoglobulin gamma Fc receptor II-c (FCGR2C, CD32, K16824): human FCGR2C
classical protein kinase C beta type (PRKCB, K19662) [EC 2.7.11.13]: human PRKCB
NADPH oxidase 2 (CYBB, NOX2, K21421) [EC 1.-.-.-]: human CYBB

Compounds:
Calcium cation (C00076)
N-Acylsphingosine (C00195)
Arachidonate (C00219)
Nitric oxide (C00533)
Prostaglandin E2 (C00584)
Phosphatidylserine (C02737)

Diseases:
Leishmaniasis (H00359)

Related pathways:
Arachidonic acid metabolism (map00590)
MAPK signaling pathway (map04010)
Calcium signaling pathway (map04020)
Ubiquitin mediated proteolysis (map04120)
Phagocytosis (map04145)
Complement and coagulation cascades (map04610)
Toll-like receptor signaling pathway (map04620)
JAK-STAT signaling pathway (map04630)
Fc gamma R-mediated phagosome formation (map04666)

References:
Cunningham AC. Parasitic adaptive mechanisms in infection by leishmania. Exp Mol Pathol 72:132-41 (2002) doi:10.1006/exmp.2002.2418
Nandan D et al. Exploitation of host cell signaling machinery: activation of macrophage phosphotyrosine phosphatases as a novel mechanism of molecular microbial pathogenesis. J Leukoc Biol 67:464-70 (2000) doi:10.1002/jlb.67.4.464
Nandan D and Reiner NE. Attenuation of gamma interferon-induced tyrosine phosphorylation in mononuclear phagocytes infected with Leishmania donovani: selective inhibition of signaling through Janus kinases and Stat1. Infect Immun 63:4495-500 (1995) PMID:7591091
Nandan D et al. Activation of phosphotyrosine phosphatase activity attenuates mitogen-activated protein kinase signaling and inhibits c-FOS and nitric oxide synthase expression in macrophages infected with Leishmania donovani. Infect Immun 67:4055-63 (1999) doi:10.1128/IAI.67.8.4055-4063.1999
Reiner NE. Altered cell signaling and mononuclear phagocyte deactivation during intracellular infection. Immunol Today 15:374-81 (1994) PMID:7916951
Nandan D and Reiner NE. Leishmania donovani engages in regulatory interference by targeting macrophage protein tyrosine phosphatase SHP-1. Clin Immunol 114:266-77 (2005) doi:10.1016/j.clim.2004.07.017
Kima PE. The amastigote forms of Leishmania are experts at exploiting host cell processes to establish infection and persist. Int J Parasitol 37:1087-96 (2007) doi:10.1016/j.ijpara.2007.04.007
Forget G et al. Proteasome-mediated degradation of STAT1alpha following infection of macrophages with Leishmania donovani. J Biol Chem 280:30542-9 (2005) doi:10.1074/jbc.M414126200
Cameron P et al. Inhibition of lipopolysaccharide-induced macrophage IL-12 production by Leishmania mexicana amastigotes: the role of cysteine peptidases and the NF-kappaB signaling pathway. J Immunol 173:3297-304 (2004) doi:10.4049/jimmunol.173.5.3297
Tuon FF et al. Toll-like receptors and leishmaniasis. Infect Immun 76:866-72 (2008) doi:10.1128/IAI.01090-07
Kropf P et al. Infection of C57BL/10ScCr and C57BL/10ScNCr mice with Leishmania major reveals a role for Toll-like receptor 4 in the control of parasite replication. J Leukoc Biol 76:48-57 (2004) doi:10.1189/jlb.1003484
Feng GJ et al. Extracellular signal-related kinase (ERK) and p38 mitogen-activated protein (MAP) kinases differentially regulate the lipopolysaccharide-mediated induction of inducible nitric oxide synthase and IL-12 in macrophages: Leishmania phosphoglycans subvert macrophage IL-12 production by targeting ERK MAP kinase. J Immunol 163:6403-12 (1999)
Olivier M et al. Subversion mechanisms by which Leishmania parasites can escape the host immune response: a signaling point of view. Clin Microbiol Rev 18:293-305 (2005) doi:10.1128/CMR.18.2.293-305.2005
Matte C et al. Leishmania donovani-induced macrophages cyclooxygenase-2 and prostaglandin E2 synthesis. Parasite Immunol 23:177-84 (2001) doi:10.1046/j.1365-3024.2001.00372.x
Ghosh S et al. Leishmania donovani suppresses activated protein 1 and NF-kappaB activation in host macrophages via ceramide generation: involvement of extracellular signal-regulated kinase. Infect Immun 70:6828-38 (2002) doi:10.1128/IAI.70.12.6828-6838.2002
Bogdan C and Rollinghoff M. The immune response to Leishmania: mechanisms of parasite control and evasion. Int J Parasitol 28:121-34 (1998) PMID:9504340
Blanchette J et al. Regulation of macrophage nitric oxide production by the protein tyrosine phosphatase Src homology 2 domain phosphotyrosine phosphatase 1 (SHP-1). Immunology 127:123-33 (2009) doi:10.1111/j.1365-2567.2008.02929.x
Alexander J et al. Leishmania species: models of intracellular parasitism. J Cell Sci 112 Pt 18:2993-3002 (1999)
Denkers EY and Butcher BA. Sabotage and exploitation in macrophages parasitized by intracellular protozoans. Trends Parasitol 21:35-41 (2005) doi:10.1016/j.pt.2004.10.004
Lodge R et al. Leishmania donovani lipophosphoglycan blocks NADPH oxidase assembly at the phagosome membrane. Cell Microbiol 8:1922-31 (2006) doi:10.1111/j.1462-5822.2006.00758.x
de Freitas Balanco JM et al. Apoptotic mimicry by an obligate intracellular parasite downregulates macrophage microbicidal activity. Curr Biol 11:1870-3 (2001) doi:10.1016/S0960-9822(01)00563-2
Kane MM and Mosser DM. Leishmania parasites and their ploys to disrupt macrophage activation. Curr Opin Hematol 7:26-31 (2000) doi:10.1097/00062752-200001000-00006
de Almeida MC et al. Leishmanial infection: analysis of its first steps. A review. Mem Inst Oswaldo Cruz 98:861-70 (2003) doi:10.1590/S0074-02762003000700001
PubMed ids linked to this entry: 10417174, 10462516, 10586030, 10608501, 10770277, 11298294, 11728310, 11890722, 12438359, 14762510, 15039466, 15322192, 15639739, 15721837, 15831826, 15983048, 16848789, 17543969, 18070909, 18793215, 7591091, 7916951, 9504340
